Organism: Burkholderia orbicola (strain AU 1054)

Sub-pathway: pyridoxal 5'-phosphate from pyridoxal
Step 1 of 1: Pyridoxal kinase PdxY, gene pdxY (Bcen_0688), UniProt Q1BXQ7, EC 2.7.1.35
  pyridoxal + ATP = pyridoxal 5'-phosphate + ADP + H(+) [RHEA:10224]
  Cofactors: Mg(2+)
  Evidence for the pathway: by sequence model

Sub-pathway: pyridoxal 5'-phosphate from pyridoxamine 5'-phosphate
Step 1 of 1: Pyridoxine/pyridoxamine 5'-phosphate oxidase, gene pdxH (Bcen_1957), UniProt Q1BU45, EC 1.4.3.5
  pyridoxamine 5'-phosphate + O2 + H2O = pyridoxal 5'-phosphate + H2O2 + NH4(+) [RHEA:15817]
  pyridoxine 5'-phosphate + O2 = pyridoxal 5'-phosphate + H2O2 [RHEA:15149]
  Cofactors: FMN
  Function: Catalyzes the oxidation of either pyridoxine 5'-phosphate (PNP) or pyridoxamine 5'-phosphate (PMP) into pyridoxal 5'-phosphate (PLP).
  Evidence for the pathway: by sequence model

Sub-pathway: pyridoxal 5'-phosphate from pyridoxine 5'-phosphate
Step 1 of 1: Pyridoxine/pyridoxamine 5'-phosphate oxidase, gene pdxH (Bcen_1957), UniProt Q1BU45, EC 1.4.3.5
  pyridoxamine 5'-phosphate + O2 + H2O = pyridoxal 5'-phosphate + H2O2 + NH4(+) [RHEA:15817]
  pyridoxine 5'-phosphate + O2 = pyridoxal 5'-phosphate + H2O2 [RHEA:15149]
  Cofactors: FMN
  Evidence for the pathway: by sequence model

Pathway: pyridoxal 5'-phosphate salvage (cofactor metabolism) in Burkholderia orbicola (strain AU 1054).
